# Other;SLC;SLC24
Organism: Homo sapiens
Source: Surfaceome, subclasses

Members (5):
1. SLC24A2, SLC24A3, SLC24A4, SLC24A5, SLC8B1